EC 3.5.3.15: protein-arginine deiminase (BRENDA) (part 1 of 11)
Reaction: protein L-arginine + H2O = protein L-citrulline + NH3
Class: Hydrolases > Acting on carbon-nitrogen bonds, other than peptide bonds > In linear amidines
Synonyms: peptidylarginine deiminase, deiminase, protein (arginine), PAD, protein arginine deiminase, HL-60 PAD, PAD-H19, PAD-R11, PAD-R4, Peptidylarginine deiminase type alpha, PAD4, PAD1, PAD3, PAD2, peptidylarginine deiminase IV, PAD IV, peptidylarginine deiminase 2, peptidylarginine deiminase 4, peptidylarginine deiminase type 4, peptidylarginine deiminase type VI, hPADVI, hPADI2, PADI4, peptidylarginine deiminase 1, peptidylarginine deiminase 3, peptidylarginine deiminase type III, PADI3, hPADI4, protein arginine deiminase 4, peptidylarginine deiminase type II, PAD 2, peptidyl arginine deiminase, peptidyl arginine deiminas 4, PAD type 2, PAD6, peptidylarginine deiminase type I, PADI1, peptidyl arginine deiminase 2, PAD-4, peptidylarginine deiminase-4, peptidyl-arginine deiminase, PAD 1, PAD 3, PAD 4, peptidylarginine deiminase 6, peptidylarginine deiminase isoform VI, PAD II, protein arginine deiminase 3, protein arginine deiminase 2, Padi2, PPAD
MetaCyc pathways: L-arginine degradation V (arginine deiminase pathway); L-arginine degradation XIII (reductive Stickland reaction); L-arginine degradation XIV (oxidative Stickland reaction); protein citrullination
BRENDA pathways: arginine metabolism
KEGG pathways: Biosynthesis of secondary metabolites

Protein:
- Rattus norvegicus, Bos taurus, Cavia porcellus, Oryctolagus cuniculus, Mus musculus, Homo sapiens, Ovis aries, Porphyromonas gingivalis, Giardia intestinalis, Canis lupus familiaris, Sus scrofa, Porphyromonas gingivalis W50, Aspergillus nidulans, Aspergillus nidulans var. dentatus, Porphyromonas gingivalis ATCC 33277 [Fujisaki 1981, Kubilus 1983, Rothnagel 1984, Lamensa 1993, Tarcsa 1996, Takahara 1992, Pritzker 2000, Tsuchida 1993, Eronina 1996, Rogers 1997, Ohsugi 1995, Nomura 1992, Nishijo 1997, Pritzker 1998, McGraw 1999, Nagata 1990, Senshu 1999, Ishigami 1996, Pritzker 1999, Arita 2003, Zhang 2004, Hagiwara 2005, Cuthbert 2004, Kubota 2005, Chang 2005]
- further papers [Harney 2005, Wang 2004, Zendman 2007, Knuckley 2008, Wood 2008, Makrygiannakis 2008, Musse 2008a, Stensland 2009, Loos 2008, Touz 2008, Proost 2008, Abdeen 2010, Rodriguez 2010, Knuckley 2010a, Knuckley 2010b, Jones 2009, Choi 2010, Mortier 2010, Shimada 2010, Cherrington 2010, Jang 2012, Slack 2011, Lee 2010, Rose 2012, Mohlake 2010]
- further papers [Liu 2011, Brahmajosyula 2013, Abdullah 2013, El-Sayed 2019, Bereta 2019]
- C57BL/6-129S mice; Mus musculus, Mus musculus C57BL/6 / 129S [Zendman 2007]
- Wistar rats; Rattus norvegicus [Asaga 2007]
- female and male Wistar rats; Rattus norvegicus [Keilhoff 2007]
- gene padi4, isozyme PADI4; Homo sapiens [Hung 2007]
- patients with Alzheimer's disease; Homo sapiens [Ishigami 2005]
- peptidyl arginine deiminase I, II and III; Mus musculus [Terakawa 1991]
- peptidylarginine deiminase type II; Mus musculus [Koike 1995]
- rheumatoid arthritis patients; Homo sapiens [Nakayama-Hamada 2005]
- cPAD1 (E1C0W6), cPAD3 (F1NP39), cPAD2 (S6BNL5) (cPAD1 (E1C0W6): isoform PAD1; cPAD3 (F1NP39): isoform PAD3; cPAD2 (S6BNL5): isoform PAD2); Gallus gallus [Shimizu 2014]
- Padi1 (O88806), Padi4 (O88807), Padi2 (P20717), Padi3 (P70708) (isozyme PAD6; Padi1 (O88806): PAD1; isozyme PAD1; Padi4 (O88807): PAD4; isozyme PAD4; Padi2 (P20717): PAD2; isozyme PAD2; Padi3 (P70708): PAD3; isozyme PAD3); Rattus norvegicus [Algeciras 2007]
- PADI1 (Q9ULC6); Homo sapiens [Unno 2013]
- PADI1 (Q9ULC6) (isoform PAD1); Homo sapiens [Saijo 2016]
- PADI1 (Q9ULC6) (isozyme PAD1); Homo sapiens [Dong 2008]
- PADI1 (Q9ULC6), PADI2 (Q9Y2J8) (PADI1 (Q9ULC6): PAD1; PADI2 (Q9Y2J8): PAD2); Homo sapiens [Keilhoff 2007]
- PADI1 (Q9ULC6), PADI3 (Q9ULW8) (peptidylarginine deiminase 2; PADI1 (Q9ULC6): peptidylarginine deiminase 1; PADI3 (Q9ULW8): peptidylarginine deiminase 3); Homo sapiens [Mechin 2005]
- PADI1 (Q9ULC6), PADI3 (Q9ULW8), PADI2 (Q9Y2J8); Homo sapiens [Nachat 2005a]
- PADI1 (Q9ULC6), PADI3 (Q9ULW8), PADI4 (Q9UM07), PADI2 (Q9Y2J8); Homo sapiens [Subramanian 2015a]
- Padi2 (P20717); Rattus norvegicus [Algeciras 2008]
- Padi2 (Q08642); Mus musculus [Bhattacharya 2006, Jang 2008]
- Padi2 (Q08642) (isoform PAD2); Mus musculus [Tsuji-Hosokawa 2018]
- Padi2 (Q08642), Padi4 (Q9Z183) (Padi2 (Q08642): PAD2; CD-1 mice; Padi4 (Q9Z183): PAD4; CD-1 mice); Mus musculus, Mus musculus CD-1 [Wood 2008]
- PADI2 (Q9Y2J8); Homo sapiens [Sambandam 2004, Dreyton 2014, Slade 2015]
- PADI2 (Q9Y2J8) (PAD2; isozyme PAD2); Homo sapiens [Zendman 2007]
- PADI2 (Q9Y2J8) (PADI2 (Q9Y2J8): peptidylarginine deiminase 2, patients with rheumatoid arthitis and healthy controls; PADI2 (Q9Y2J8): peptidylarginine deiminase 4, patients with rheumatoid arthitis and healthy controls); Homo sapiens [Vossenaar 2004]
- PADI3 (Q9ULW8); Homo sapiens [Dong 2006, Unno 2012, Jamali 2015]
- PADI3 (Q9ULW8) (isoform PAD3); Homo sapiens [Jamali 2016]
- PADI3 (Q9ULW8), PADI2 (Q9Y2J8); Homo sapiens [Nachat 2005b]
- PADI3 (Q9ULW8), PADI4 (Q9UM07), PADI2 (Q9Y2J8); Homo sapiens [Darrah 2012]
- PADI4 (Q9UM07); Homo sapiens [Hidaka 2005, Chang 2006, Li 2008, Bozdag 2013, Kunieda 2019, Trabocchi 2015]
- PADI4 (Q9UM07) (PADI4 (Q9UM07): PAD4); Homo sapiens [Arita 2006]
- PADI4 (Q9UM07) (enzyme isoform PAD4); Homo sapiens [Arita 2004]
- PADI4 (Q9UM07) (isoform Pad4); Homo sapiens [Teo 2017, Lee 2017]
- PADI4 (Q9UM07) (isozyme PAD4); Homo sapiens [Luo 2006]
- PADI4 (Q9UM07) (recombinant); Homo sapiens [Kearney 2005, Stone 2005]
- PADI4 (Q9UM07), PADI2 (Q9Y2J8); Homo sapiens [Musse 2008b, Proost 2008, Assohou-Luty 2014, Zhou 2018, Damgaard 2017, Subramanian 2015b]
- PADI4 (Q9UM07), PADI2 (Q9Y2J8) (PADI4 (Q9UM07): isoform Pad4; PADI2 (Q9Y2J8): isoform PAD2); Homo sapiens [Olson 2017]
- PADI6 (Q6TGC4), PADI1 (Q9ULC6), PADI3 (Q9ULW8), PADI2 (Q9Y2J8) (isozyme PAD4; PADI6 (Q6TGC4): PAD6; isozyme PAD6; PADI1 (Q9ULC6): PAD1; isozyme PAD1; PADI3 (Q9ULW8): PAD3; isozyme PAD3; PADI2 (Q9Y2J8): PAD2; isozyme PAD2); Homo sapiens [Algeciras 2007]
- PADI6 (Q6TGC4), PADI1 (Q9ULC6), PADI3 (Q9ULW8), PADI4 (Q9UM07), PADI2 (Q9Y2J8); Homo sapiens [Ying 2009]
- Padi6 (Q8K3V4); Mus musculus [Liu 2005]
- Padi6 (Q8K3V4) (PAD6); Mus musculus [Esposito 2007]
- PG_1424 (Q9RQJ2); Porphyromonas gingivalis, Porphyromonas gingivalis W83, Porphyromonas gingivalis T2 [Montgomery 2016, Bereta 2019]

References:
[Fujisaki 1981] Fujisaki, M.; Sugawara, K. Properties of peptidylarginine deiminase from the epidermis of newborn rats (1981), J. Biochem., 89, 257-263.
[Kubilus 1983] Kubilus, J.; Baden, H.P. Purification and properties of a brain enzyme which deiminates proteins (1983), Biochim. Biophys. Acta, 745, 285-291.
[Rothnagel 1984] Rothnagel, J.A.; Rogers, G.E. Citrulline in proteins from the enzymatic deimination of arginine residues (1984), Methods Enzymol., 107, 624-631.
[Lamensa 1993] Lamensa, K.W.E.; Moscarello, M.A. Deimination of human myelin basic protein by a peptidylarginine deiminase from bovine brain (1993), J. Neurochem., 61, 987-996.
[Tarcsa 1996] Tarcsa, E.; Marekov, L.N.; Mei, G.; Melino, G.; Lee, S.C.; Steinert, P.M. Protein unfolding by peptidylarginine deiminase. Substrate specificity and structural relationships of the natural substrates trichohyalin and filaggrin (1996), J. Biol. Chem., 271, 30709-30716.
[Takahara 1992] Takahara, H.; Kusubata, M.; Tsuchida, M.; Kohsaka, T.; Tagami, S.; Sugawara, K. Expression of peptidylarginine deiminase in the uterine epithelial cells of mouse is dependent on estrogen (1992), J. Biol. Chem., 267, 520-525.
[Pritzker 2000] Pritzker, L.B.; Joshi, S.; Harauz, G.; Moscarello, M.A. Deimination of myelin basic protein 3.5.3.15. Effect of methylation of MBP on its deimination by peptidylarginine deiminase (2000), Biochemistry, 39, 5382-5388.
[Tsuchida 1993] Tsuchida, M.; Takahara, H.; Ninami, N.; Arai, T.; Kobayashi, Y.; Tsujimoto, H.; Fukazawa, C.; Sugawara, K. cDNA nucleotide sequence and primary structure of mouse uterine peptidylarginine deiminase. Detection of a 3'-untranslated nucleotide sequence common to the mRNA of transiently expressed genes and rapid turnover of this enzymeæs mRNA in the estrous cycle (1993), Eur. J. Biochem., 215, 677-685.
[Eronina 1996] Eronina, T.B.; Livanova, N.B.; Chebotareva, N.A.; Kurganov, B.I.; Luo, S.; Graves, D.J. Deimination of glycogen phosphorylase b by peptidylarginine deiminase. Influence on the kinetical characteristics and dimer-tetramer transition (1996), Biochimie, 78, 253-258.
[Rogers 1997] Rogers, G.; Winter, B.; McLaughlan, C.; Powell, B.; Nesci, T. Peptidylarginine deiminase of the hair follicle: characterization, localization, and function in keratinizing tissues (1997), J. Invest. Dermatol., 108, 700-707.
[Ohsugi 1995] Ohsugi, I.; Takahara, H.; Shiraiwa, M.; Sugawara, K. Expression of mouse uterine peptidylarginine deiminase in Escherichia coli: construction of expression plasmid and properties of the recombinant enzyme (1995), Arch. Biochem. Biophys., 317, 62-68.
[Nomura 1992] Nomura, K. Specificity and mode of action of the muscle-type protein-arginine deiminase (1992), Arch. Biochem. Biophys., 293, 362-369.
[Terakawa 1991] Terakawa, H.; Takahara, H.; Sugawara, K. Three types of mouse peptidylarginine deiminase: characterization and tissue distribution (1991), J. Biochem., 110, 661-666.
[Nishijo 1997] Nishijo, T.; Kawada, A.; Kanno, T.; Shiraiwa, M.; Takahara, H. Isolation and molecular cloning of epidermal- and hair follicle-specific peptidylarginine deiminase (type III) from rat (1997), J. Biochem., 121, 868-875.
[Pritzker 1998] Pritzker, L.B.; Moscarello, M.A. A novel microtubule independent effect of paclitaxel: the inhibition of peptidylarginine deiminase from bovine brain (1998), Biochim. Biophys. Acta, 1388, 154-160.
[McGraw 1999] McGraw, W.T.; Potempa, J.; Farley, D.; Travis, J. Purification, characterization, and sequence analysis of a potential virulence factor from Porphyromonas gingivalis. Peptidylarginine deiminase (1999), Infect. Immun., 67, 3248-3256.
[Nagata 1990] Nagata, S.; Senshu, T. Peptidylarginine deiminase in rat and mouse hemopoietic cells (1990), Experientia, 46, 72-74.
[Senshu 1999] Senshu, T.; Akiyama, K.; Ishigami, A.; Nomura, K. Studies on specificity of peptidylarginine deiminase reactions using an immunochemical probe that recognizes an enzymatically deiminated partial sequence of mouse keratin K1 (1999), J. Dermatol. Sci., 21, 113-126.
[Ishigami 1996] Ishigami, A.; Ohsawa, T.; Watanabe, K.; Senshu, T. all-trans Retinoic acid increases peptidylarginine deiminase in a newborn keratinocyte cell line (1996), Biochem. Biophys. Res. Commun., 223, 299-303.
[Pritzker 1999] Pritzker, L.B.; Nguyen, T.A.; Moscarello, M.A. The developmental expression and activity of peptidylarginine deiminase in the mouse (1999), Neurosci. Lett., 266, 161-164.
[Koike 1995] Koike, H.; Shiraiwa, M.; Sugawara, K.; Kohsaka, T.; Takahara, H. Existence and differential changes of peptidylarginine deiminase type II in mouse yolk-sac erythroid cells (1995), Biosci. Biotechnol. Biochem., 59, 552-554.
[Arita 2003] Arita, K.; Hashimoto, H.; Shimizu, T.; Yamada, M.; Sato, M. Crystallization and preliminary X-ray crystallographic analysis of human peptidylarginine deiminase V (2003), Acta Crystallogr. Sect. D, 59, 2332-2333.
[Arita 2004] Arita, K.; Hashimoto, H.; Shimizu, T.; Nakashima, K.; Yamada, M.; Sato, M. Structural basis for Ca2+-induced activation of human PAD4 (2004), Nat. Struct. Mol. Biol., 11, 777-783.
[Zhang 2004] Zhang, J.; Dai, J.; Zhao, E.; Lin, Y.; Zeng, L.; Chen, J.; Zheng, H.; Wang, Y.; Li, X.; Ying, K.; Xie, Y.; Mao, Y. cDNA cloning, gene organization and expression analysis of human peptidylarginine deiminase type VI (2004), Acta Biochim. Pol., 51, 1051-1058.
[Vossenaar 2004] Vossenaar, E.R.; Radstake, T.R.; van der Heijden, A.; van Mansum, M.A.; Dieteren, C.; de Rooij, D.J.; Barrera, P.; Zendman, A.J.; van Venrooij, W.J. Expression and activity of citrullinating peptidylarginine deiminase enzymes in monocytes and macrophages (2004), Ann. Rheum. Dis., 63, 373-381.
[Sambandam 2004] Sambandam, T.; Belousova, M.; Accaviti-Loper, M.A.; Blanquicett, C.; Guercello, V.; Raijmakers, R.; Nicholas, A.P. Increased peptidylarginine deiminase type II in hypoxic astrocytes (2004), Biochem. Biophys. Res. Commun., 325, 1324-1329.
[Nakayama-Hamada 2005] Nakayama-Hamada, M.; Suzuki, A.; Kubota, K.; Takazawa, T.; Ohsaka, M.; Kawaida, R.; Ono, M.; Kasuya, A.; Furukawa, H.; Yamada, R.; Yamamoto, K. Comparison of enzymatic properties between hPADI2 and hPADI4 (2005), Biochem. Biophys. Res. Commun., 327, 192-200.
[Dong 2006] Dong, S.; Kanno, T.; Yamaki, A.; Kojima, T.; Shiraiwa, M.; Kawada, A.; Mechin, M.C.; Chavanas, S.; Serre, G.; Simon, M.; Takahara, H. NF-Y and Sp1/Sp3 are involved in the transcriptional regulation of the peptidylarginine deiminase type III gene (PADI3) in human keratinocytes (2006), Biochem. J., 397, 449-459.
[Kearney 2005] Kearney, P.L.; Bhatia, M.; Jones, N.G.; Yuan, L.; Glascock, M.C.; Catchings, K.L.; Yamada, M.; Thompson, P.R. Kinetic characterization of protein arginine deiminase 4: a transcriptional corepressor implicated in the onset and progression of rheumatoid arthritis (2005), Biochemistry, 44, 10570-10582.
[Stone 2005] Stone, E.M.; Schaller, T.H.; Bianchi, H.; Person, M.D.; Fast, W. Inactivation of two diverse enzymes in the amidinotransferase superfamily by 2-chloroacetamidine: dimethylargininase and peptidylarginine deiminase (2005), Biochemistry, 44, 13744-13752.
[Hagiwara 2005] Hagiwara, T.; Hidaka, Y.; Yamada, M. Deimination of histone H2A and H4 at arginine 3 in HL-60 granulocytes (2005), Biochemistry, 44, 5827-5834.
[Cuthbert 2004] Cuthbert, G.L.; Daujat, S.; Snowden, A.W.; Erdjument-Bromage, H.; Hagiwara, T.; Yamada, M.; Schneider, R.; Gregory, P.D.; Tempst, P.; Bannister, A.J.; Kouzarides, T. Histone deimination antagonizes arginine methylation (2004), Cell, 118, 545-553.
[Mechin 2005] Mechin, M.C.; Enji, M.; Nachat, R.; Chavanas, S.; Charveron, M.; Ishida-Yamamoto, A.; Serre, G.; Takahara, H.; Simon, M. The peptidylarginine deiminases expressed in human epidermis differ in their substrate specificities and subcellular locations (2005), Cell. Mol. Life Sci., 62, 1984-1995.
[Hidaka 2005] Hidaka, Y.; Hagiwara, T.; Yamada, M. Methylation of the guanidino group of arginine residues prevents citrullination by peptidylarginine deiminase IV (2005), FEBS Lett., 579, 4088-4092.
[Bhattacharya 2006] Bhattacharya, S.K.; Crabb, J.S.; Bonilha, V.L.; Gu, X.; Takahara, H.; Crabb, J.W. Proteomics implicates peptidyl arginine deiminase 2 and optic nerve citrullination in glaucoma pathogenesis (2006), Invest. Ophthalmol. Vis. Sci., 47, 2508-2514.
[Nachat 2005a] Nachat, R.; Mechin, M.C.; Takahara, H.; Chavanas, S.; Charveron, M.; Serre, G.; Simon, M. Peptidylarginine deiminase isoforms 1-3 are expressed in the epidermis and involved in the deimination of K1 and filaggrin (2005), J. Invest. Dermatol., 124, 384-393.
[Nachat 2005b] Nachat, R.; Mechin, M.C.; Charveron, M.; Serre, G.; Constans, J.; Simon, M. Peptidylarginine deiminase isoforms are differentially expressed in the anagen hair follicles and other human skin appendages (2005), J. Invest. Dermatol., 125, 34-41.
[Ishigami 2005] Ishigami, A.; Ohsawa, T.; Hiratsuka, M.; Taguchi, H.; Kobayashi, S.; Saito, Y.; Murayama, S.; Asaga, H.; Toda, T.; Kimura, N.; Maruyama, N. Abnormal accumulation of citrullinated proteins catalyzed by peptidylarginine deiminase in hippocampal extracts from patients with Alzheimer's disease (2005), J. Neurosci. Res., 80, 120-128.
[Chang 2006] Chang, X.; Han, J. Expression of peptidylarginine deiminase type 4 (PAD4) in various tumors (2006), Mol. Carcinog., 45, 183-196.
[Arita 2006] Arita, K.; Shimizu, T.; Hashimoto, H.; Hidaka, Y.; Yamada, M.; Sato, M. Structural basis for histone N-terminal recognition by human peptidylarginine deiminase 4 (2006), Proc. Natl. Acad. Sci. USA, 103, 5291-5296.
[Kubota 2005] Kubota, K.; Yoneyama-Takazawa, T.; Ichikawa, K. Determination of sites citrullinated by peptidylarginine deiminase using 18O stable isotope labeling and mass spectrometry (2005), Rapid Commun. Mass Spectrom., 19, 683-688.
[Liu 2005] Liu, M.; Oh, A.; Calarco, P.; Yamada, M.; Coonrod, S.A.; Talbot, P. Peptidylarginine deiminase (PAD) is a mouse cortical granule protein that plays a role in reimplantation embryonic development (2005), Reprod. Biol. Endocrinol., 3, 42.
[Chang 2005] Chang, X.; Yamada, R.; Suzuki, A.; Sawada, T.; Yoshino, S.; Tokuhiro, S.; Yamamoto, K. Localization of peptidylarginine deiminase 4 (PADI4) and citrullinated protein in synovial tissue of rheumatoid arthritis (2005), Rheumatology, 44, 40-50.
[Harney 2005] Harney, S.M.; Meisel, C.; Sims, A.M.; Woon, P.Y.; Wordsworth, B.P.; Brown, M.A. Genetic and genomic studies of PADI4 in rheumatoid arthritis (2005), Rheumatology, 44, 869-872.
[Wang 2004] Wang, Y.; Wysocka, J.; Sayegh, J.; Lee, Y.H.; Perlin, J.R.; Leonelli, L.; Sonbuchner, L.S.; McDonald, C.H.; Cook, R.G.; Dou, Y.; Roeder, R.G.; Clarke, S.; Stallcup, M.R.; Allis, C.D.; Coonrod, S.A. Human PAD4 regulates histone arginine methylation levels via demethylimination (2004), Science, 306, 279-283.
[Zendman 2007] Zendman, A.J.; Raijmakers, R.; Nijenhuis, S.; Vossenaar, E.R.; Tillaart, M.; Chirivi, R.G.; Raats, J.M.; van Venrooij, W.J.; Drijfhout, J.W.; Pruijn, G.J. ABAP: antibody-based assay for peptidylarginine deiminase activity (2007), Anal. Biochem., 369, 232-240.
[Hung 2007] Hung, H.C.; Lin, C.Y.; Liao, Y.F.; Hsu, P.C.; Tsay, G.J.; Liu, G.Y. The functional haplotype of peptidylarginine deiminase IV (S55G, A82V and A112G) associated with susceptibility to rheumatoid arthritis dominates apoptosis of acute T leukemia Jurkat cells (2007), Apoptosis, 12, 475-487.
[Luo 2006] Luo, Y.; Arita, K.; Bhatia, M.; Knuckley, B.; Lee, Y.H.; Stallcup, M.R.; Sato, M.; Thompson, P.R. Inhibitors and inactivators of protein arginine deiminase 4: functional and structural characterization (2006), Biochemistry, 45, 11727-11736.
[Knuckley 2008] Knuckley, B.; Luo, Y.; Thompson, P.R. Profiling protein arginine deiminase 4 (PAD4): a novel screen to identify PAD4 inhibitors (2008), Bioorg. Med. Chem., 16, 739-745.
[Asaga 2007] Asaga, H.; Ishigami, A. Microglial expression of peptidylarginine deiminase 2 in the prenatal rat brain (2007), Cell. Mol. Biol. Lett., 12, 536-544.
[Keilhoff 2007] Keilhoff, G.; Prell, T.; Langnaese, K.; Mawrin, C.; Simon, M.; Fansa, H.; Nicholas, A.P. Expression pattern of peptidylarginine deiminase in rat and human Schwann cells (2007), Dev. Neurobiol., 68, 101-114.
[Algeciras 2007] Algeciras, M.E.; Bhattacharya, S.K. Targeting optic nerve citrullination in glaucoma: a role for protein-arginine deiminase 2 (PAD2) inhibitors (2007), Drugs Future, 32, 999-1005.
[Dong 2008] Dong, S.; Ying, S.; Kojima, T.; Shiraiwa, M.; Kawada, A.; Mechin, M.C.; Adoue, V.; Chavanas, S.; Serre, G.; Simon, M.; Takahara, H. Crucial roles of MZF1 and Sp1 in the transcriptional regulation of the peptidylarginine deiminase type I gene (PADI1) in human keratinocytes (2008), J. Invest. Dermatol., 128, 549-557.
[Wood 2008] Wood, D.D.; Ackerley, C.A.; Brand, B.; Zhang, L.; Raijmakers, R.; Mastronardi, F.G.; Moscarello, M.A. Myelin localization of peptidylarginine deiminases 2 and 4: comparison of PAD2 and PAD4 activities (2008), Lab. Invest., 88, 354-364.
[Esposito 2007] Esposito, G.; Vitale, A.M.; Leijten, F.P.; Strik, A.M.; Koonen-Reemst, A.M.; Yurttas, P.; Robben, T.J.; Coonrod, S.; Gossen, J.A. Peptidylarginine deiminase (PAD) 6 is essential for oocyte cytoskeletal sheet formation and female fertility (2007), Mol. Cell. Endocrinol., 273, 25-31.
[Jang 2008] Jang, B.; Kim, E.; Choi, J.K.; Jin, J.K.; Kim, J.I.; Ishigami, A.; Maruyama, N.; Carp, R.I.; Kim, Y.S.; Choi, E.K. Accumulation of citrullinated proteins by up-regulated peptidylarginine deiminase 2 in brains of scrapie-infected mice: a possible role in pathogenesis (2008), Am. J. Pathol., 173, 1129-1142.
[Makrygiannakis 2008] Makrygiannakis, D.; Hermansson, M.; Ulfgren, A.K.; Nicholas, A.P.; Zendman, A.J.; Eklund, A.; Grunewald, J.; Skold, C.M.; Klareskog, L.; Catrina, A.I. Smoking increases peptidylarginine deiminase 2 enzyme expression in human lungs and increases citrullination in BAL cells (2008), Ann. Rheum. Dis., 67, 1488-1492.
[Musse 2008a] Musse, A.A.; Polverini, E.; Raijmakers, R.; Harauz, G. Kinetics of human peptidylarginine deiminase 2 (hPAD2)--reduction of Ca2+ dependence by phospholipids and assessment of proposed inhibition by paclitaxel side chains (2008), Biochem. Cell Biol., 86, 437-447.
[Stensland 2009] Stensland, M.E.; Pollmann, S.; Molberg, ?.; Sollid, L.M.; Fleckenstein, B. Primary sequence, together with other factors, influence peptide deimination by peptidylarginine deiminase-4 (2009), Biol. Chem., 390, 99-107.
[Loos 2008] Loos, T.; Mortier, A.; Gouwy, M.; Ronsse, I.; Put, W.; Lenaerts, J.P.; Van Damme, J.; Proost, P. Citrullination of CXCL10 and CXCL11 by peptidylarginine deiminase: a naturally occurring posttranslational modification of chemokines and new dimension of immunoregulation (2008), Blood, 112, 2648-2656.
[Algeciras 2008] Algeciras, M.E.; Takahara, H.; Bhattacharya, S.K. Mechanical stretching elevates peptidyl arginine deiminase 2 expression in astrocytes (2008), Curr. Eye Res., 33, 994-1001.
[Musse 2008b] Musse, A.A.; Li, Z.; Ackerley, C.A.; Bienzle, D.; Lei, H.; Poma, R.; Harauz, G.; Moscarello, M.A.; Mastronardi, F.G. Peptidylarginine deiminase 2 (PAD2) overexpression in transgenic mice leads to myelin loss in the central nervous system (2008), Dis. Model. Mech., 1, 229-240.
[Touz 2008] Touz, M.C.; Ropolo, A.S.; Rivero, M.R.; Vranych, C.V.; Conrad, J.T.; Svard, S.G.; Nash, T.E. Arginine deiminase has multiple regulatory roles in the biology of Giardia lamblia (2008), J. Cell Sci., 121, 2930-2938.
[Ying 2009] Ying, S.; Dong, S.; Kawada, A.; Kojima, T.; Chavanas, S.; Mechin, M.C.; Adoue, V.; Serre, G.; Simon, M.; Takahara, H. Transcriptional regulation of peptidylarginine deiminase expression in human keratinocytes (2009), J. Dermatol. Sci., 53, 2-9.
[Proost 2008] Proost, P.; Loos, T.; Mortier, A.; Schutyser, E.; Gouwy, M.; Noppen, S.; Dillen, C.; Ronsse, I.; Conings, R.; Struyf, S.; Opdenakker, G.; Maudgal, P.C.; Van Damme, J. Citrullination of CXCL8 by peptidylarginine deiminase alters receptor usage, prevents proteolysis, and dampens tissue inflammation (2008), J. Exp. Med., 205, 2085-2097.
[Li 2008] Li, P.; Yao, H.; Zhang, Z.; Li, M.; Luo, Y.; Thompson, P.R.; Gilmour, D.S.; Wang, Y. Regulation of p53 target gene expression by peptidylarginine deiminase 4 (2008), Mol. Cell. Biol., 28, 4745-4758.
[Abdeen 2010] Abdeen, S.M.; Olusi, S.O. Peptidyl arginine deiminase: A novel immunohistochemical marker for liver fibrosis in patients with chronic hepatitis (2010), Acta Histochem., 112, 592-603.
[Rodriguez 2010] Rodriguez, S.B.; Stitt, B.L.; Ash, D.E. Cysteine 351 is an essential nucleophile in catalysis by Porphyromonas gingivalis peptidylarginine deiminase (2010), Arch. Biochem. Biophys., 504, 190-196.
[Knuckley 2010a] Knuckley, B.; Causey, C.P.; Jones, J.E.; Bhatia, M.; Dreyton, C.J.; Osborne, T.C.; Takahara, H.; Thompson, P.R. Substrate specificity and kinetic studies of PADs 1, 3, and 4 identify potent and selective inhibitors of protein arginine deiminase 3 (2010), Biochemistry, 49, 4852-4863.
[Knuckley 2010b] Knuckley, B.; Causey, C.P.; Pellechia, P.J.; Cook, P.F.; Thompson, P.R. Haloacetamidine-based inactivators of protein arginine deiminase 4 (PAD4): evidence that general acid catalysis promotes efficient inactivation (2010), ChemBioChem, 11, 161-165.
[Jones 2009] Jones, J.E.; Causey, C.P.; Knuckley, B.; Slack-Noyes, J.L.; Thompson, P.R. Protein arginine deiminase 4 (PAD4): Current understanding and future therapeutic potential (2009), Curr. Opin. Drug Discov. Devel., 12, 616-627.
[Choi 2010] Choi, M.; Lee, O.H.; Jeon, S.; Park, M.; Lee, D.R.; Ko, J.J.; Yoon, T.K.; Rajkovic, A.; Choi, Y. The oocyte-specific transcription factor, Nobox, regulates the expression of Pad6, a peptidylarginine deiminase in the oocyte (2010), FEBS Lett., 584, 3629-3634.
[Mortier 2010] Mortier, A.; Loos, T.; Gouwy, M.; Ronsse, I.; Van Damme, J.; Proost, P. Posttranslational modification of the NH2-terminal region of CXCL5 by proteases or peptidylarginine deiminases (PAD) differently affects its biological activity (2010), J. Biol. Chem., 285, 29750-29759.
[Shimada 2010] Shimada, N.; Handa, S.; Uchida, Y.; Fukuda, M.; Maruyama, N.; Asaga, H.; Choi, E.K.; Lee, J.; Ishigami, A. Developmental and age-related changes of peptidylarginine deiminase 2 in the mouse brain (2010), J. Neurosci. Res., 88, 798-806.
[Cherrington 2010] Cherrington, B.D.; Morency, E.; Struble, A.M.; Coonrod, S.A.; Wakshlag, J.J. Potential role for peptidylarginine deiminase 2 (PAD2) in citrullination of canine mammary epithelial cell histones (2010), PLoS ONE, 5, e11768.
[Jang 2012] Jang, B.; Jeon, Y.C.; Choi, J.K.; Park, M.; Kim, J.I.; Ishigami, A.; Maruyama, N.; Carp, R.I.; Kim, Y.S.; Choi, E.K. Peptidylarginine deiminase modulates the physiological roles of enolase via citrullination: links between altered multifunction of enolase and neurodegenerative diseases (2012), Biochem. J., 445, 183-192.
[Slack 2011] Slack, J.L.; Jones, L.E.; Bhatia, M.M.; Thompson, P.R. Autodeimination of protein arginine deiminase 4 alters protein-protein interactions but not activity (2011), Biochemistry, 50, 3997-4010.
[Lee 2010] Lee, H.J.; Joo, M.; Abdolrasulnia, R.; Young, D.G.; Choi, I.; Ware, L.B.; Blackwell, T.S.; Christman, B.W. Peptidylarginine deiminase 2 suppresses inhibitory {kappa}B kinase activity in lipopolysaccharide-stimulated RAW 264.7 macrophages (2010), J. Biol. Chem., 285, 39655-39662.
[Rose 2012] Rose, R.; Rose, M.; Ottmann, C. Identification and structural characterization of two 14-3-3 binding sites in the human peptidylarginine deiminase type VI (2012), J. Struct. Biol., 180, 65-72.
[Mohlake 2010] Mohlake, P.; Whiteley, C.G. Arginine metabolising enzymes as therapeutic tools for Alzheimers disease: peptidyl arginine deiminase catalyses fibrillogenesis of beta-amyloid peptides (2010), Mol. Neurobiol., 41, 149-158.
[Liu 2011] Liu, Y.L.; Chiang, Y.H.; Liu, G.Y.; Hung, H.C. Functional role of dimerization of human peptidylarginine deiminase 4 (PAD4) (2011), PLoS ONE, 6, e21314.
[Brahmajosyula 2013] Brahmajosyula, M.; Miyake, M. Localization and expression of peptidylarginine deiminase 4 (PAD4) in mammalian oocytes and preimplantation embryos (2013), Zygote, 21, 314-324.
[Unno 2012] Unno, M.; Kizawa, K.; Ishihara, M.; Takahara, H. Crystallization and preliminary X-ray crystallographic analysis of human peptidylarginine deiminase type III (2012), Acta Crystallogr. Sect. F, 68, 668-670.
[Unno 2013] Unno, M.; Kinjo, S.; Kizawa, K.; Takahara, H. Crystallization and preliminary X-ray crystallographic analysis of human peptidylarginine deiminase type I (2013), Acta Crystallogr. Sect. F, 69, 1357-1359.
[Abdullah 2013] Abdullah, S.N.; Farmer, E.A.; Spargo, L.; Logan, R.; Gully, N. Porphyromonas gingivalis peptidylarginine deiminase substrate specificity (2013), Anaerobe, 23, 102-108.
[Darrah 2012] Darrah, E.; Rosen, A.; Giles, J.; Andrade, F. Peptidylarginine deiminase 2, 3 and 4 have distinct specificities against cellular substrates: Novel insights into autoantigen selection in rheumatoid arthritis (2012), Ann. Rheum. Dis., 71, 92-98.
[Dreyton 2014] Dreyton, C.J.; Knuckley, B.; Jones, J.E.; Lewallen, D.M.; Thompson, P.R. Mechanistic studies of protein arginine deiminase 2: evidence for a substrate-assisted mechanism (2014), Biochemistry, 53, 4426-4433.
[Assohou-Luty 2014] Assohou-Luty, C.; Raijmakers, R.; Benckhuijsen, W.E.; Stammen-Vogelzangs, J.; de Ru, A.; van Veelen, P.A.; Franken, K.L.; Drijfhout, J.W.; Pruijn, G.J. The human peptidylarginine deiminases type 2 and type 4 have distinct substrate specificities (2014), Biochim. Biophys. Acta, 1844, 829-836.
[Bozdag 2013] Bozdag, M.; Dreker, T.; Henry, C.; Tosco, P.; Vallaro, M.; Fruttero, R.; Scozzafava, A.; Carta, F.; Supuran, C.T. Novel small molecule protein arginine deiminase 4 (PAD4) inhibitors (2013), Bioorg. Med. Chem. Lett., 23, 715-719.
[Shimizu 2014] Shimizu, A.; Handa, K.; Honda, T.; Abe, N.; Kojima, T.; Takahara, H. Three isozymes of peptidylarginine deiminase in the chicken: molecular cloning, characterization, and tissue distribution (2014), Comp. Biochem. Physiol. B, 167, 65-73.
[Jamali 2015] Jamali, H.; Khan, H.A.; Stringer, J.R.; Chowdhury, S.; Ellman, J.A. Identification of multiple structurally distinct, nonpeptidic small molecule inhibitors of protein arginine deiminase 3 using a substrate-based fragment method (2015), J. Am. Chem. Soc., 137, 3616-3621.
[Subramanian 2015a] Subramanian, V.; Knight, J.S.; Parelkar, S.; Anguish, L.; Coonrod, S.A.; Kaplan, M.J.; Thompson, P.R. Design, synthesis, and biological evaluation of tetrazole analogs of Cl-amidine as protein arginine deiminase inhibitors (2015), J. Med. Chem., 58, 1337-1344.
[Slade 2015] Slade, D.J.; Fang, P.; Dreyton, C.J.; Zhang, Y.; Fuhrmann, J.; Rempel, D.; Bax, B.D.; Coonrod, S.A.; Lewis, H.D.; Guo, M.; Gross, M.L.; Thompson, P.R. Protein arginine deiminase 2 binds calcium in an ordered fashion implications for inhibitor design (2015), ACS Chem. Biol., 10, 1043-1053 .
[Jamali 2016] Jamali, H.; Khan, H.A.; Tjin, C.C.; Ellman, J.A. Cellular activity of new small molecule protein arginine deiminase 3 (PAD3) inhibitors (2016), ACS Med. Chem. Lett., 7, 847-851 .
[Montgomery 2016] Montgomery, A.B.; Kopec, J.; Shrestha, L.; Thezenas, M.L.; Burgess-Brown, N.A.; Fischer, R.; Yue, W.W.; Venables, P.J. Crystal structure of Porphyromonas gingivalis peptidylarginine deiminase implications for autoimmunity in rheumatoid arthritis (2016), Ann. Rheum. Dis., 75, 1255-1261 .
[Kunieda 2019] Kunieda, K.; Kawaguchi, M.; Ieda, N.; Nakagawa, H. Development of a highly sensitive fluorescence probe for peptidyl arginine deiminase (PAD) activity (2019), Bioorg. Med. Chem. Lett., 29, 923-928 .
[Teo 2017] Teo, C.Y.; Tejo, B.A.; Leow, A.T.C.; Salleh, A.B.; Abdul Rahman, M.B. Novel furan-containing peptide-based inhibitors of protein arginine deiminase type IV (PAD4) (2017), Chem. Biol. Drug Des., 90, 1134-1146 .
[Olson 2017] Olson, J.S.; Lubner, J.M.; Meyer, D.J.; Grant, J.E. An in silico analysis of primary and secondary structure specificity determinants for human peptidylarginine deiminase types 2 and 4 (2017), Comput. Biol. Chem., 70, 107-115 .
[El-Sayed 2019] El-Sayed, A.S.A.; Shindia, A.A.; AbouZaid, A.A.; Yassin, A.M.; Ali, G.S.; Sitohy, M.Z. Biochemical characterization of peptidylarginine deiminase-like orthologs from thermotolerant Emericella dentata and Aspergillus nidulans (2019), Enzyme Microb. Technol., 124, 41-53 .
[Zhou 2018] Zhou, Y.; Mittereder, N.; Sims, G. Perspective on protein arginine deiminase activity-bicarbonate is a pH-independent regulator of citrullination (2018), Front. Immunol., 9, 34 .
[Trabocchi 2015] Trabocchi, A.; Pala, N.; Krimmelbein, I.; Menchi, G.; Guarna, A.; Sechi, M.; Dreker, T.; Scozzafava, A.; Supuran, C.; Carta, F. Peptidomimetics as protein arginine deiminase 4 (PAD4) inhibitors (2015), J. Enzyme Inhib. Med. Chem., 30, 466-471 .
[Damgaard 2017] Damgaard, D.; Bjorn, M.E.; Jensen, P.O.; Nielsen, C.H. Reactive oxygen species inhibit catalytic activity of peptidylarginine deiminase (2017), J. Enzyme Inhib. Med. Chem., 32, 1203-1208 .
[Subramanian 2015b] Subramanian, V.; Knight, J.S.; Parelkar, S.; Anguish, L.; Coonrod, S.A.; Kaplan, M.J.; Thompson, P.R. Design, synthesis, and biological evaluation of tetrazole analogs of Cl-amidine as protein arginine deiminase inhibitors (2015), J. Med. Chem., 58, 1337-1344 .
[Saijo 2016] Saijo, S.; Nagai, A.; Kinjo, S.; Mashimo, R.; Akimoto, M.; Kizawa, K.; Yabe-Wada, T.; Shimizu, N.; Takahara, H.; Unno, M. Monomeric form of peptidylarginine deiminase type I revealed by X-ray crystallography and small-angle X-ray scattering (2016), J. Mol. Biol., 428, 3058-3073 .
[Bereta 2019] Bereta, G.; Goulas, T.; Madej, M.; Bielecka, E.; Sola, M.; Potempa, J.; Xavier Gomis-Rueth, F. Structure, function, and inhibition of a genomic/clinical variant of Porphyromonas gingivalis peptidylarginine deiminase (2019), Protein Sci., 28, 478-486 .
[Lee 2017] Lee, C.; Lin, C.; Liu, Y.; Liu, G.; Liu, J.; Hung, H. Molecular interplay between the dimer interface and the substrate-binding site of human peptidylarginine deiminase 4 (2017), Sci. Rep., 7, 42662 .
[Tsuji-Hosokawa 2018] Tsuji-Hosokawa, A.; Kashimada, K.; Kato, T.; Ogawa, Y.; Nomura, R.; Takasawa, K.; Lavery, R.; Coschiera, A.; Schlessinger, D.; Harley, V.R.; Takada, S.; Morio, T. Peptidyl arginine deiminase 2 (Padi2) is expressed in Sertoli cells in a specific manner and regulated by SOX9 during testicular development (2018), Sci. Rep., 8, 13263 .